MNXR172444: arginine deiminase

Reaction: urea + NH4(+) = guanidine + H2O
Mass and charge balanced.
EC numbers: 3.5.3; 3.5.3.6 (arginine deiminase)

The same reaction in each source database:
- MetaCyc RXN-24070: guanidinium + H2O => urea + ammonium
- Rhea 79567: guanidine + H2O = urea + NH4(+)
- SABIO-RK 14603: H2O + Guanidine = NH3 + Urea
